Pathway figure: Multienrichment of transcript and protein pathways across SLE and DM
Paper: Distinct Interferon and Intracellular Signaling Signatures in Systemic Lupus Erythematosus and Dermatomyositis by Integrative Transcriptomic and Proteomic Analysis. James M. Ward, et al. ACR Open Rheumatol. 2026 Feb;8(2). PMC12927922, F2
Text mining of the figure suggests these Homo sapiens genes: PYCARD, C4B, ARG1, PSMB8, CXCL1, COL4A3, H3C3, CCL28, C2, FAS, SERPINA3, HAMP, H3-3A, MMP28, AHSG, PRSS2, B2M, PGR, F10, CDKN1C, BGLAP, MMP9, CEBPA, CFLAR, FSHB, SMAD7, SDHC, F2, SMARCC1, RHOH, MIF, XCL1, MOV10, BAX, REL, ADM, INS, XCL2, RARA, CASP3, PDGFRB, PTHLH, RAMP3, SCT, FAR1, INSL3, NOTCH1, JAG1, SOD2, NDUFA2, PDGFC, CAMK2D, SMARCA4, CD274, YWHAB, BRD4, MED1, SELE, SRC, BAD, PRKCB, ECE1, KIT, TNFRSF10B, DLL4, JAK2, MAPKAPK2, MAPK8, CXCL12, PRKCI, MST1, PLAUR, IL1R2, RPS27A, MAPKAPK3, PTPN6, IL2RB, GSK3B, TGFBR3, PRKAB2, SATB1, ITGA2B, RIPK1, GHR, TLR6, TRADD, CAV1, EGFR, YWHAH, TCF4, TNF, MARK1, FGG, CDKN1B, MAPK3, BST1, PTEN, PPP3R1, VPS35, CSF2, STAT3, NTRK2, INSR, FGF2, CTSA, NTRK3, PTPN11, KLK11, BSG, GRN, KLK8, CEACAM1, EPHB2, THBS2, CEACAM6, COL9A2, COL18A1, RHEB, CSNK2A1, IGFBP2, ELF1, BCL6, GATA3, COL6A3, ZEB1, STUB1, TGM2, FCER2, CDC37, GSK3A, SIRPA, DUSP18, L1CAM, HGF, RORA, YWHAQ, F11

Caption: Multienrichment of transcript and protein pathways across SLE and DM. The central network displays enriched pathway clusters, connected to pathway gene loci in each pathway cluster. Pathway clusters are labeled by cohort: “SLE” indicates enrichment specific to SLE, “DM” is specific to DM, and “SLEDM1” indicates enrichment across SLE and DM. Two signal analysis clusters are labeled “SLEDM2” and “SLEDM3,” which also indicate enrichment across SLE and DM. Nodes are purple or dark purple for SLE, and gold or orange for DM. Lighter color nodes (purple or gold) indicate gene loci identified by pathway enrichment, darker color nodes (dark purple and orange) for signaling analysis, and multiple colors for genes identified by multiple approaches. Node outlines indicate direction of change, red for up‐regulation and blue for down‐regulation. Heatmaps beside each cluster show expression changes versus healthy controls in the respective disease cohort. Heatmap rows are split by node colors. DM, dermatomyositis; IL, interleukin; SLE, systemic lupus erythematosus; TLR, Toll‐like receptor
